(R)-2-hydroxyisocaproyl-CoA (cpd23040) in ModelSEED biochemistry

formula C27H42N7O18P3S, charge -4, mass 881.0; SMILES CC(C)C[C@@H](O)C(=O)SCCNC(=O)CCNC(=O)[C@H](O)C(C)(C)COP(=O)([O-])OP(=O)([O-])OC[C@H]1O[C@@H](n2cnc3c(N)ncnc32)[C@H](O)[C@@H]1OP(=O)([O-])[O-]; InChIKey CFNPCSNXESBNGR-LYALRYAQSA-J

Synonyms: (2R)-2-hydroxy-4-methylpentanoyl-CoA(4-); (2R)-2-hydroxy-4-methylpentanoyl-coenzyme A(4-); (R)-2-hydroxy-4-methylpentanoyl-CoA; (R)-2-hydroxy-4-methylpentanoyl-coenzyme A(4-)

MetaCyc CPD-11652; ChEBI 87119

Formed in:
- D-2-Hydroxyisocaproate + 4-methylpentanoyl-CoA <=> (R)-2-hydroxyisocaproyl-CoA + 4-methylpentanoate (rxn42773, EC 2.8.3.24)
Consumed in:
- (R)-2-hydroxyisocaproyl-CoA <=> H2O + 4-methylpent-2-enoyl-CoA (rxn43902, EC 4.2.1.157)
- (R)-2-hydroxyisocaproyl-CoA <=> H2O + 4-methylpent-2-enoyl-CoA (rxn52370)